Hexose metabolism in Bacillus subtilis (strain 168)

Class: Carbohydrate metabolism

Member: Aldose 1-epimerase, gene galM (BSU18360), UniProt P39840, EC 5.1.3.3
  alpha-D-glucose = beta-D-glucose [RHEA:10264] PMID:19758330
